RHEA:34223: 6-hydroxypseudooxynicotine dehydrogenase

Enzyme classification: EC 1.5.99.14, 6-hydroxypseudooxynicotine dehydrogenase
Equation: 6-hydroxypseudooxynicotine + A + H2O = 2,6-dihydroxypseudooxynicotine + AH2
Left side:
- 6-hydroxypseudooxynicotine [6-hydroxypseudooxynicotinium(1+)]: CHEBI:58682; formula C10H15N2O2, charge 1; SMILES C[NH2+]CCCC(=O)c1ccc(O)nc1
- A [hydrogen acceptor]: CHEBI:13193; formula R, charge 0; SMILES *
- H2O [water]: CHEBI:15377; formula H2O, charge 0; SMILES O
Right side:
- 2,6-dihydroxypseudooxynicotine [2,6-dihydroxypseudooxynicotinium(1+)]: CHEBI:66944; formula C10H15N2O3, charge 1; SMILES C[NH2+]CCCC(=O)c1ccc(O)nc1O
- AH2 [hydrogen donor]: CHEBI:17499; formula H2R, charge 0; SMILES [H]*[H]
Reaction SMILES (left to right): C[NH2+]CCCC(=O)C1=CN=C(O)C=C1.*.[H]O[H]>>C[NH2+]CCCC(=O)C1=C(O)N=C(O)C=C1.[H]*[H]
Status: approved, chemically balanced.
Gene Ontology function: GO:0034909 6-hydroxypseudooxynicotine dehydrogenase activity
Cross-references: MetaCyc R162-RXN; KEGG R07514

Enzymes curated in Swiss-Prot (3 proteins, 1 organisms):
- Paenarthrobacter nicotinovorans (Arthrobacter nicotinovorans): kdhA, 6-hydroxypseudooxynicotine dehydrogenase complex subunit alpha (O87681); kdhB, 6-hydroxypseudooxynicotine dehydrogenase complex subunit beta (O87682); kdhC, 6-hydroxypseudooxynicotine dehydrogenase complex subunit gamma (Q933N0)

Literature: PMID:16820521, PMID:7815950
